Curated chemical-gene interactions, Comparative Toxicogenomics Database
Organism: Homo sapiens

Effects on cell and tissue processes:
- the compound inhibits the reaction [Tetradecanoylphorbol Acetate results in increased activation of protein kinase activity], in A549 Cells (PMID 30696844)

Compound: 5-quinoxalin-6-ylmethylenethiazolidine-2,4-dione (MeSH C505144)
